# testicular acid phosphatase
KEGG ortholog K19284
Symbol: ACPT
EC: 3.1.3.2

## Diseases
Amelogenesis imperfecta (H00615)

## Functional classification
KEGG Orthology (KO) > Not Included in Pathway or Brite > Unclassified: metabolism > Enzymes with EC numbers
Enzymes > 3. Hydrolases > 3.1  Acting on ester bonds > 3.1.3  Phosphoric-monoester hydrolases > 3.1.3.2  acid phosphatase

## Genes in model organisms
Homo sapiens (human): ACP4
Mus musculus (house mouse): Acp4
Rattus norvegicus (rat): Acp4

## Cross-references
GO: 0003993

## References
Yousef GM et al. Molecular cloning of a novel human acid phosphatase gene (ACPT) that is highly expressed in the testis. Genomics 74:385-95 (2001) PMID:11414767
